Activation, FOXO leads to Inhibition, Wnt pathway
Key event relationship 1381, AOP-Wiki
Upstream event: Activation, FOXO
Downstream event: Inhibition, Wnt pathway

Part of:
- Activation of c-Jun N-terminal kinase (JNK) and Forkhead box O (FOXO) and reduction of WNT pathways leading to reproductive failure: Integrated multi-OMICS approach for AOP building (AOP 210)